cephalosporin-C deacetylase
KEGG ortholog K01060
Symbol: cah
EC: 3.1.1.41

Reactions catalysed:
* Cephalosporin C + H2O <=> Deacetylcephalosporin C + Acetate (R03062)

Pathways:
* Penicillin and cephalosporin biosynthesis (map00311)
* Biosynthesis of secondary metabolites (map01110)

Functional classification:
* Enzymes > 3. Hydrolases > 3.1  Acting on ester bonds > 3.1.1  Carboxylic-ester hydrolases > 3.1.1.41  cephalosporin-C deacetylase

Genes in model organisms:
* Bacillus subtilis subsp. subtilis 168: cah

Cross-references:
* COG: COG3458
* GO: 0047739

References:
* Levisson M et al. Functional and structural characterization of a thermostable acetyl esterase from Thermotoga maritima. Proteins 80:1545-59 (2012) doi:10.1002/prot.24041
